PPP4C: innate immunity interactions
Curated in InnateDB. Organism: Homo sapiens.

PPP4C interacts with ELAVL1 (physical association; PPP4C rna). anti bait coimmunoprecipitation, epithelial cell, cervical cancer cell line, PMID 19322201
PPP4C interacts with IGBP1 (physical association). two hybrid, PMID 9647778; affinity chromatography technology, PMID 16085932; affinity chromatography technology, PMID 18715871; affinity chromatography technology, PMID 19156129
PPP4C physically interacts with Igbp1 (physical interaction). anti tag coimmunoprecipitation, kidney cell line, PMID 16769727
PPP4C physically interacts with Traf6 (physical interaction). two hybrid, PMID 18634786